Responses of differentially expressed genes (DEGs) and differentially accumulated metabolites (DAMs) involved in biosynthesis of amino metabolism pathways in rapeseed to saline and alkaline stresses
Integrated Physiological and Multi-Omics Analyses Reveal the Coordinated Regulation of Carbon and Nitrogen Metabolism in Rapeseed (Brassica napus L.) Tolerance to Saline-Alkaline Stress. Li He, et al. Genes (Basel). 2026 Feb;17(2). PMC12940462, F17

Responses of differentially expressed genes (DEGs) and differentially accumulated metabolites (DAMs) involved in biosynthesis of amino metabolism pathways in rapeseed to saline and alkaline stresses. The rectangular blocks indicate the up- (red) and down-regulation (green) of DEGs and DAMs under saline and alkaline stresses. The figure is divided into four equal sections, each representing a comparison group (HSS_vs._HCK, HAS_vs._HCK, XSS_vs._XCK, and XAS_vs._XCK). Abbreviations for enzymes and genes in the pathway are as follows: pfkA (6-phosphofructokinase 1), ALDO (fructose-bisphosphate aldolase), GAPDH (glyceraldehyde 3-phosphate dehydrogenase), PGK (phosphoglycerate kinase), gpmI (2,3-bisphosphoglycerate-independent phosphoglycerate mutase), eno (enolase 1/2/3), PK (pyruvate kinase), ilvA (threonine dehydratase), ilvC (ketol-acid reductoisomerase), ilvD (dihydroxy-acid dehydratase), ilvE (branched-chain amino acid aminotransferase, IMS (2-isopropylmalate synthase), IMDH (3-isopropylmalate dehydrogenase), cysE (serine O-acetyltransferase), serA (D-3-phosphoglycerate dehydrogenase/2-oxoglutarate reductase), serC (phosphoserine aminotransferase), TALDO1 (transaldolase), PRPS (ribose-phosphate pyrophosphokinase), hisG (ATP phosphoribosyltransferase), HIS4 (phosphoribosyl-ATP pyrophosphohydrolase/phosphoribosyl-AMP cyclohydrolase/histidinol dehydrogenase), aroDE (shikimate dehydrogenase), aroK (shikimate kinase), trpG (anthranilate synthase component II), trpB (tryptophan synthase beta chain), trpC (indole-3-glycerol phosphate synthase), cysK (cysteine synthase), CS26 (S-sulfo-L-cysteine synthase), ADT/PDT (arogenate/prephenate dehydratase), CM (chorismate mutase), metC (cysteine-S-conjugate beta-lyase), metK (S-adenosylmethionine synthetase), CS (citrate synthase), ACO (aconitate hydratase), icd (isocitrate dehydrogenase), argJ (glutamate N-acetyltransferase/amino-acid N-acetyltransferase), P5CS (delta-1-pyrroline-5-carboxylate synthetase)

Possible Homo sapiens genes, matched automatically to the figure's text: GAPDH, CS, HCK
